AMP biosynthesis via salvage pathway in Leuconostoc citreum (strain KM20)

Class: Purine metabolism

Sub-pathway: AMP from ADP
Step 1 of 1: Adenylate kinase, gene adk (LCK_01575), UniProt B1MVZ4, EC 2.7.4.3
  AMP + ATP = 2 ADP [RHEA:12973]
  Location: Cytoplasm
  Evidence for the pathway: by sequence model

Sub-pathway: AMP from adenine
Step 1 of 1: Adenine phosphoribosyltransferase, gene apt (LCK_01177), UniProt B1MZQ2, EC 2.4.2.7
  AMP + diphosphate = 5-phospho-alpha-D-ribose 1-diphosphate + adenine [RHEA:16609]
  Location: Cytoplasm
  Evidence for the pathway: by sequence model
